Kinetic measurements of one enzymatic reaction
Arabidopsis thaliana: 22alpha-hydroxysteroid 23-monooxygenase (EC 1.14.14.147), CYP90D1 (Q94IA6). Source: C-23 hydroxylation by Arabidopsis CYP90C1 and CYP90D1 reveals a novel shortcut in brassinosteroid biosynthesis (PMID 17138693).
  forward direction
Arabidopsis thaliana: 22alpha-hydroxysteroid 23-monooxygenase (EC 1.14.14.147), CYP90C1 (Q9M066). Source: C-23 hydroxylation by Arabidopsis CYP90C1 and CYP90D1 reveals a novel shortcut in brassinosteroid biosynthesis (PMID 17138693).
  forward direction

Reaction: H+ + NADPH + O2 + 22alpha-Hydroxy-campesterol <-> H2O + NADP+ + (22R,23R)-22,23-Dihydroxycampesterol (SABIO-RK)